Brain insulin-degrading enzyme (IDE), inhibition leads to Brain amyloid-beta (Aβ) accumulation, increased
Key event relationship 3841, AOP-Wiki
Upstream event: Brain insulin-degrading enzyme (IDE), inhibition
Downstream event: Brain amyloid-beta (Aβ) accumulation, increased

Part of:
- Inhibition of brain insulin-degrading enzyme (IDE) leads to cognitive decline (adult) (AOP 652)